Caption: (a) Schematic of putrescine and the higher polyamines spermidine and spermine. (b) The amino acid ornithine is a product of the urea cycle. Ornithine is converted to the diamine putrescine by the enzyme ornithine decarboxylase (ODC). Putrescine is then converted to the higher polyamines spermidine and spermine via spermidine synthase and spermine synthase, respectively. The decarboxylation of S-adenosylmethionine (SAM) by S-adenosylmethionine decarboxylase (AdoMetDC) produces decarboxylated SAM (dcSAM), which acts as the propyl amine donor for the formation of spermidine and spermine via the spermidine and spermine synthases. Spermidine/spermine N1-acetyltransferase (SSAT) is a propylamine acetyltransferase that converts spermine and spermidine to N1-acetylspermine and N1-acetylspermidine, respectively. The acetylated polyamines can be either exported out of the cell via an undetermined transport system, or act as substrates for the polyamine oxidase (APAO). APAO catalyses the conversion of N1-acetylspermine to spermidine and N1-acetylspermidine to putrescine. Spermine oxidase (SMO) oxidizes non-acetylated spermine to form spermidine. Putrescine, spermidine, and spermine can also be imported into the cell via a poorly understood transport mechanism. All polyamine pathway enzymes are in blue.
Paper: Polyamines and cancer: Implications for chemoprevention and chemotherapy. Shannon L. Nowotarski, et al. Expert Rev Mol Med. ;15:e3-e3. PMC4027058, F1
Pathway figure: Polyamines and cancer: Implications for chemoprevention and chemotherapy
